Reaction: D-fructose:NADP+ 5-oxidoreductase
KEGG reaction R00871

## Equation
D-Fructose + NADP+ <=> 5-Dehydro-D-fructose + NADPH + H+

## Compounds
  NADPH (C00005, C21H30N7O17P3)
  NADP+ (C00006, C21H29N7O17P3)
  H+ (C00080, H)
  5-Dehydro-D-fructose (C00273, C6H10O6)
  D-Fructose (C10906, C6H12O6)

## Substrate-product pairs
  NADPH / NADP+ (RC00001)
  5-Dehydro-D-fructose / D-Fructose (RC00089)

## Enzymes
  fructose 5-dehydrogenase (NADP+) (EC 1.1.1.124)

## Cross-references
  RHEA: 14072

## References
  Englard S and Avigad G. 5-Keto-D-fructose reductase from Gluconobacter cerinus-1. Methods Enzymol 41:127-31 (1975) PMID:236428
